Anastrozole Predicted Metabolism Pathway new (PW175968)

Organism: Homo sapiens
Category: Metabolic

Proteins
Cytochrome P450 3A4 (CYP3A4, P08684)

Compounds and other labels in the diagram
Anastrozole; Liver

Summary
Metabolites of Anastrozole are predicted with biotransformer.

References
PMID 35536252